Text mining of the figure suggests these Homo sapiens genes: ALAS1, FECH, ALAS2, PPOX, ALAD, HMBS, AIP, UROD, UROS

Caption: Heme biosynthetic pathway, porphyrias and nutrients.
Paper: Nutrients and Porphyria: An Intriguing Crosstalk. Elena Di Pierro, et al. Int J Mol Sci. 2020 May;21(10):3462. PMC7279006, Figure 1
Pathway figure: Heme biosynthetic pathway, porphyrias and nutrients
